# CLCN2
Organism: Homo sapiens
Identifier: P51788
Protein name: Chloride channel protein 2

Regulation collected from pathway and interaction resources:
- HIF1A (Hypoxia-inducible factor 1-alpha) regulates transcription of CLCN2 [HTRIdb; PMID 19828020]

Intercellular roles and location: intracellular, ion channel, peripheral, plasma membrane, receptor, transmembrane, transporter